Curated chemical-gene interactions, Comparative Toxicogenomics Database
Organism: Homo sapiens

The compound results in increased activity of protein:
- ABCC3 (PMID 17569508)

Interactions in context:
- INS protein results in increased abundance of the compound (PMID 26739624)

Compound: acetaminophen glucuronide (MeSH C037386)
